# RASSF1
Type: protein
Organism: Homo sapiens
Identifier: Q9NS23
Protein name: Ras association domain-containing protein 1

Curated causal relations that act on it:
- FAS (Tumor necrosis factor receptor superfamily member 6) up-regulates RASSF1 (indirect).
  Evidence (PMID 22830020; Homo sapiens): It was also shown that the fas active receptor induces rassf1a to compete with raf1 in binding to mst2, thus promoting the formation of a lats1 complex.
- CNKSR1 (Connector enhancer of kinase suppressor of ras 1) up-regulates RASSF1 by binding.
  Evidence (PMID 22830020; Homo sapiens): Cnk1 binds to rassf1a and promotes apoptosis through a pathway that requires rassf1a and mst kinases.
- KRAS (GTPase KRas) up-regulates the activity of RASSF1 by binding.
  Evidence (PMID 22195963; Homo sapiens): Mutant K-Ras promotes MST2 activation in two ways (i.e., by direct disruption of the inhibitory Raf-1-MST2 complex (Matallanas et al., 2008) and by forming an activating (i.e., by direct disruption of the inhibitory Raf-1-MST2 complex K-Ras-RASSF1A–MST2 complex, as reported here
- MOAP1 (Modulator of apoptosis 1) up-regulates the activity of RASSF1 by binding.
  Evidence (PMID 26269600; Homo sapiens): Modulator of apoptosis 1 (MOAP-1) is a BH3-like protein that plays key roles in cell death or apoptosis. It is an integral partner to the tumor suppressor protein, Ras association domain family 1A (RASSF1A), and functions to activate the Bcl-2 family pro-apoptotic protein Bax.
- RASSF5 (Ras association domain-containing protein 5) up-regulates the activity of RASSF1 by binding.
  Evidence (PMID 22195963; Homo sapiens): NORE1A can heterodimerize with RASSF1A and, thus, mediate K-Ras regulation of RASSF1A
- ATM (Serine-protein kinase ATM) up-regulates RASSF1 by phosphorylation at Ser135 (EWETPDLsQAEIEQK).
  Evidence (PMID 19962312; Homo sapiens): We show that, upon dna damage, rassf1a is phosphorylated by atm on ser131 and is involved in the activation of both mst2 and lats1, leading to the stabilization of p73.
- 14-3-3 (protein family: YWHAQ, YWHAB, SFN, YWHAG, YWHAE, YWHAZ, YWHAH) down-regulates RASSF1 by binding.
  Evidence (PMID 21776416; Homo sapiens): Basal inactivation of rassf1a is achieved by rassf1a self association and via 14-3-3 interactions (to isoforms s and e) at serine 175/178/179 of rassf1a.
- AURKA (Aurora kinase A) down-regulates RASSF1 by phosphorylation at Ser207 (TSVRRRTsFYLPKDA), Thr206 (GTSVRRRtSFYLPKD).
  Evidence (PMID 17563743; Homo sapiens): Aurora-a appears to phosphorylate rassf1a at threonine202 and/or serine203 that reside within the known microtubule-binding domain of rassf1a. Substitutions of these residues with glutamic acid at both positions, mimicking constitutive phosphorylation of rassf1a, disrupt rassf1a interactions with microtubules and abolish its ability to induce m-phase cell cycle arrest.
  Evidence (PMID 17563743; Homo sapiens): AuroraT-a appears to phosphorylate rassf1a at threonine202 and/or serine203 that reside within the known microtubule-binding domain of rassf1a. Substitutions of these residues with glutamic acid at both positions, mimicking constitutive phosphorylation of rassf1a, disrupt rassf1a interactions with microtubules and abolish its ability to induce m-phase cell cycle arrest.
- AURKB (Aurora kinase B) down-regulates RASSF1 by phosphorylation at Ser207 (TSVRRRTsFYLPKDA).
  Evidence (PMID 19276349; Homo sapiens): Here, we show that aurora a and b associate with and phosphorylate rassf1a on serine 203 aurora a regulates prometaphase progression by inhibiting the ability of rassf1a to suppress apc-cdc20 activity.
- CDK4 (Cyclin-dependent kinase 4) down-regulates RASSF1 by phosphorylation at Ser207 (TSVRRRTsFYLPKDA); acting in CyclinD/CDK4.
  Evidence (PMID 18071316; Homo sapiens): This skp2-dependent destruction of rassf1a requires phosphorylation of the latter on serine-203 by cyclin d-cyclin-dependent kinase 4.
- CyclinD/CDK4 (complex: CDK4, CCND1) down-regulates RASSF1 by phosphorylation at Ser207 (TSVRRRTsFYLPKDA).
  Evidence (PMID 18071316; Homo sapiens): This skp2-dependent destruction of rassf1a requires phosphorylation of the latter on serine-203 by cyclin d-cyclin-dependent kinase 4.
- CHEK1 (Serine/threonine-protein kinase Chk1) acts, with unknown effect, on RASSF1 by phosphorylation at Ser188 (PSSKKPPsLQDARRG).
  Evidence (PMID 24197116; Homo sapiens): This study reveals that chk1-mediated phosphorylation of rassf1a, at serine 184, plays an important role in cell-cycle regulation